MNXR203155: reaction in the MetaNetX namespace

Reaction: L-lysyl-[protein] + 2''-O-(S)-lactoyl-ADP-D-ribose + nicotinamide = N(6)-[(S)-lactoyl]-L-lysyl-[protein] + NAD(+) + H2O
Not balanced or not checked.

The same reaction in each source database:
- Rhea 80287: N(6)-[(S)-lactoyl]-L-lysyl-[protein] + NAD(+) + H2O = 2''-O-(S)-lactoyl-ADP-D-ribose + nicotinamide + L-lysyl-[protein]
